polysialic-acid O-acetyltransferase
EC 2.3.1.136
Class: Transferases > Acyltransferases > Transferring groups other than aminoacyl groups
Systematic name: acetyl-CoA:polysialic-acid O-acetyltransferase

Reaction:
* acetyl-CoA + an alpha-2,8-linked polymer of sialic acid = CoA + polysialic acid acetylated at O-7 or O-9

Reactions in KEGG:
* Acetyl-CoA + alpha-2,8-Linked polymer of sialic acid <=> CoA + Polysialic acid acetylated at O-7 (R04484)
* Acetyl-CoA + alpha-2,8-Linked polymer of sialic acid <=> CoA + Polysialic acid acetylated at O-9 (R07249)

Substrates:
* acetyl-CoA; alpha-2,8-linked polymer of sialic acid

Products:
* CoA [cpd:C00010]; polysialic acid acetylated at O-7; polysialic acid acetylated at O-9

Comment:
* Acts only on substrates containing more than 14 sialosyl residues. Catalyses the modification of capsular polysaccharides in some strains of Escherichia coli.

Orthologs:
* polysialic-acid O-acetyltransferase (neuO, K22247)

History:
* EC 2.3.1.136 created 1992

References:
* Higa HH and Varki A. Acetyl-coenzyme A:polysialic acid O-acetyltransferase from K1-positive Escherichia coli. The enzyme responsible for the O-acetyl plus phenotype and for O-acetyl form variation. J Biol Chem 263:8872-8 (1988) PMID:2897964
